Pathway figure: Identification of an immune classification for cervical cancer and integrative analysis of multiomics data
Paper: PMC8111986
Candidate Homo sapiens genes, from OCR of the figure and alias matching: YWHAE, TPM3, MAK, PLAU, ZEB1, FZD6, CYP24A1, FN1
